Organism: Homo sapiens

Receptors in cell-cell communication lists:
- NOTCH1 (Neurogenic locus notch homolog protein 1): listed by CellTalkDB, Cellinker (via LIANA), ConnectomeDB2025, EMBRACE (via LIANA), LIANA consensus, LRdb, NicheNet v2, OmniPath ligrecextra, Ramilowski 2015, iTALK; inferred from the human pair; literature supported; stimulation; PMID 16492672, 23331499
- NOTCH2 (Neurogenic locus notch homolog protein 2): listed by ConnectomeDB2025; PMID 32293074

Ligand: MFAP5
Protein name: Microfibrillar-associated protein 5